One subsystem of iEC55989_1330, a genome-scale metabolic model of Escherichia coli 55989: 1 reaction and 1 gene.

1. Tryptophan transaminase, EC 2.6.1.27
   2-Oxoglutarate + L-Tryptophan <=> L-Glutamate + Indolepyruvate C11H8NO3  (cytosol)
   Genes: tyrB [EC55989_4547]
   Rhea 14095, 14094; KEGG R00684; MetaNetX MNXR104947

Subsystem: Tryptophan metabolism